Pathway figure: Tetraspanins are involved in several stages of the Orthoflavivirus replicative cycle
Paper: Lipids, Tetraspanins, and Exosomes: Cell Factors in Orthoflavivirus Replication and Propagation. Magda L. Benitez-Vega, et al. Viruses. 2025 Oct;17(10). PMC12568061, F4
Automatic matches of the figure's words to Homo sapiens gene names (unchecked): CD81, CD151, CD9, CD63, AN

Caption: Tetraspanins are involved in several stages of the Orthoflavivirus replicative cycle. Tspan participates in viral entry, translation and replication, viral particle assembly, and viral budding or release. Orthoflavivirus can also hijack the EVs pathway to enable cell-to-cell, bypassing the conventional entry and egress steps by exploiting Tspan-mediated mechanisms
